SynGO synapse annotation of Camk2g
Organism: Rattus norvegicus
Type: Gene Ontology causal activity model
Rationale: "We found that cLTP increased the surface GluA1 level in putative inhibitory interneurons; these changes were prevented by knocking down γCaMKII with shRNA (Fig. 5). To investigate this process further, we monitored the phosphorylation of the AMPAR subunit GluA1 at Ser831 (pGluA1), the key step downstream of CaMKII activation during LTPE→E induction in excitatory neurons [2, 3]. We found that the γCaMKII shRNA, but not its scrambled control, inhibited cLTP-induced changes in pGluA1 (Fig. 6). Finally, the necessity of γCaMKII in the cLTP of inhibitory interneurons was probed by an shRNA-resistant construct (γCaMKIIR). With endogenous γCaMKII knocked down, 'wild-type' γCaMKIIR fully rescued pGluA1 and the surface GluA1 level (Figs. 5, 6). In contrast, γCaMKIIR K43R (the kinase-dead form [20]) was unable to rescue them (Figs. 5, 6), indicating that the kinase activity of γCaMKII is required to regulate AMPARs during cLTP of inhibitory interneurons.". Experimental description: MYM: "Hippocampal neurons were cultured from Sprague-Dawley rat pups at postnatal days 0-1." antibody / target sequence: rabbit anti-γCaMKII antibody (1:500, ab01) rat γCaMKII shRNA sequence (5'-TGGCCTGGCCATCGAAGTGCA-3') was subcloned into the pLVTHM vector (12247, Addgene, Watertown, USA) following the manufacturers' protocol.

Annotated activities:
1. activity of Camk2g [RNAi, cell-based assay, confocal microscopy, immunodetection assay: PMID 35290589]
   part of: regulation of postsynaptic membrane neurotransmitter receptor levels (occurs in glutamatergic synapse (part of hippocampal formation)) [PMID 35290589]

Gene products: Camk2g